Curated chemical-gene interactions, Comparative Toxicogenomics Database
Organism: Homo sapiens

The compound results in decreased phosphorylation of protein:
- AKT1 (PMID 22162043)

The compound results in increased expression of:
- HMOX1 (PMID 26260164)

Interactions in context:
- [[FMO1 protein co-treated with NADP] results in increased metabolism of 4-fluoro-N-methylaniline] which results in increased chemical synthesis of the compound (PMID 20369854)

Effects on cell and tissue processes:
- the compound results in decreased cell population proliferation, in Kidney Tubules, Proximal, Cells, Cultured (PMID 25458622)
- the compound inhibits the reaction [[Tetradecanoylphorbol Acetate affects superoxide anion generation] which results in increased abundance of Superoxides], in HL-60 Cells (PMID 36184561)

Compound: 4-aminophenol (MeSH C026729)
